Kinetic measurements of one enzymatic reaction
Homo sapiens: xanthine oxidase (EC 1.17.3.2), XDH (P47989). Source: Xanthine oxidase from human liver: purification and characterization (PMID 3010873).
  - forward direction; tissue liver; rate law Michaelis-Menten; pH 6.8, 37 °C; Vmax 1.65e-07 ± 8.333e-09 mol s^-1 g^-1, Km(Inosine) 4.2e-05 ± 5e-06 M

Reaction: H2O + O2 + Inosine <-> H2O2 + 8-Hydroxyinosine (SABIO-RK)